Organism: Saccharomyces cerevisiae S288C
Source: YHTP2008, clusters from affinity purification and mass spectrometry

Subunits:
END3
PAN1

Related known complex: actin cytoskeleton-regulatory complex, Pan1p-Sla1p-End3p complex

Complex: High-throughput cluster 287